L-tryptophan biosynthesis in Sulfurisphaera tokodaii (strain DSM 16993 / JCM 10545 / NBRC 100140 / 7) (Sulfolobus tokodaii)

Class: Amino-acid biosynthesis

Sub-pathway: L-tryptophan from chorismate
Step 2 of 5: Anthranilate phosphoribosyltransferase, gene trpD (STK_12310), UniProt Q971Z7, EC 2.4.2.18
  N-(5-phospho-beta-D-ribosyl)anthranilate + diphosphate = 5-phospho-alpha-D-ribose 1-diphosphate + anthranilate [RHEA:11768]
  Cofactors: Mg(2+)
  Evidence for the pathway: by sequence model
Step 4 of 5: Indole-3-glycerol phosphate synthase, gene trpC (STK_12260), UniProt Q972A1, EC 4.1.1.48
  1-(2-carboxyphenylamino)-1-deoxy-D-ribulose 5-phosphate + H(+) = (1S,2R)-1-C-(indol-3-yl)glycerol 3-phosphate + CO2 + H2O [RHEA:23476]
  Evidence for the pathway: by sequence model
Step 5 of 5: Tryptophan synthase alpha chain, gene trpA (STK_12320), UniProt Q971Z6, EC 4.2.1.20
  (1S,2R)-1-C-(indol-3-yl)glycerol 3-phosphate + L-serine = D-glyceraldehyde 3-phosphate + L-tryptophan + H2O [RHEA:10532]
  Evidence for the pathway: by sequence model
Step 5 of 5: Tryptophan synthase beta chain 1, gene trpB1 (STK_12330), UniProt Q971Z5, EC 4.2.1.20
  (1S,2R)-1-C-(indol-3-yl)glycerol 3-phosphate + L-serine = D-glyceraldehyde 3-phosphate + L-tryptophan + H2O [RHEA:10532]
  Cofactors: pyridoxal 5'-phosphate
Step 5 of 5: Tryptophan synthase beta chain 2, gene trpB2 (STK_15670), UniProt Q970N1, EC 4.2.1.20
  (1S,2R)-1-C-(indol-3-yl)glycerol 3-phosphate + L-serine = D-glyceraldehyde 3-phosphate + L-tryptophan + H2O [RHEA:10532]
  Cofactors: pyridoxal 5'-phosphate
  Function: The beta subunit is responsible for the synthesis of L-tryptophan from indole and L-serine.
